Instruction of Immunometabolism by Adipose Tissue: Implications for Cancer Progression
Instruction of Immunometabolism by Adipose Tissue: Implications for Cancer Progression. Remya Raja, et al. Cancers (Basel). 2021 Jul;13(13):3327. PMC8267940, F3

Metabolism as a driver of T cell function. During its life cycle, T cells rely on specific metabolic pathways to satisfy the energy demand during differentiation and activation. Mature naive T cells (TN) that exit from the thymus are more reliant on oxidative phosphorylation (OXPHOS). Upon encounter with antigen, T cells undergo proliferation and preferentially engage aerobic glycolysis through the action of mTOR to sustain the requirements of proliferation and effector function. The antigen-specific activated effector T cell (TEFF) resulting from clonal expansion is metabolically distinct as it engages both aerobic glycolysis and OXPHOS pathway. Differentiation of effector T cells to memory T cells (TMEM), switches the metabolic phenotype back to OXPHOS driven by fatty acid oxidation (FAO). However, upon secondary antigen exposure, TMEM cells rely on both OXPHOS and glycolysis to facilitate recall response. Chronic antigenic stimulation and exposure to inhibitory ligands can lead to a decline in T cell function, referred to as T cell exhaustion (TEX), which sees a marked reduction in both OXPHOS and glycolic activity.
